elvitegravir
Mus musculus, Comparative Toxicogenomics Database, MeSH C509700

Elvitegravir results in decreased expression of mRNA:
- Aldh1a2 (PMID 34515794)

Elvitegravir results in increased expression of mRNA:
- Fgf8 (PMID 34515794)

Effects on cell and tissue processes:
- elvitegravir results in decreased axis elongation, in Pluripotent Stem Cells, Cell Line, Tumor (PMID 34515794)
- elvitegravir results in decreased embryonic morphogenesis, in Pluripotent Stem Cells, Cell Line, Tumor (PMID 34515794)
